MNXR133831: arginase

Reaction: urea (MNXM117) + (2S)-2-Amino-5-mercaptopentanoate (MNXM165280) = L-Thioarginine (MNXM168189) + H2O (WATER)
Not balanced or not checked.
Compounds:
- urea (MNXM117; chebi:16199), CH4N2O, charge 0, SMILES [H]N([H])C(=O)N([H])[H]
- (2S)-2-Amino-5-mercaptopentanoate (MNXM165280; sabiorkM:23382)
- L-Thioarginine (MNXM168189; sabiorkM:23386), C6H13N3O2S, charge 0, SMILES NN=CSCCC[C@H](N)C(=O)O
- H2O (WATER; mnx:WATER), H2O, charge 0, SMILES [H]O[H]
EC numbers: 3.5.3.1 (arginase)

The same reaction in each source database:
- SABIO-RK 9598: H2O + L-Thioarginine = Urea + (2S)-2-Amino-5-mercaptopentanoate
